Organism: Homo sapiens
Source: DisGeNet, disease

Members (4):
CDAN1, CDIN1, KLF1, SEC23B

Category: Congenital dyserythropoietic anemia